Glycogen biosynthesis in Thermus thermophilus (strain ATCC BAA-163 / DSM 7039 / HB27)

Class: Glycan biosynthesis

Member: Glycogen synthase, gene glgA (TT_C1980), UniProt Q72G68, EC 2.4.1.21
  [(1->4)-alpha-D-glucosyl](n) + ADP-alpha-D-glucose = [(1->4)-alpha-D-glucosyl](n+1) + ADP + H(+) [RHEA:18189]
  Evidence for the pathway: by sequence model
Member: Glucose-1-phosphate adenylyltransferase, gene glgC (TT_C1976), UniProt Q72G72, EC 2.7.7.27
  alpha-D-glucose 1-phosphate + ATP + H(+) = ADP-alpha-D-glucose + diphosphate [RHEA:12120]
  Function: Involved in the biosynthesis of ADP-glucose, a building block required for the elongation reactions to produce glycogen. Catalyzes the reaction between ATP and alpha-D-glucose 1-phosphate (G1P) to produce pyrophosphate and ADP-Glc.
  Evidence for the pathway: by sequence model
